Metabolic reconstruction of the isolated strains Halonotius terrestris sp
New Halonotius Species Provide Genomics-Based Insights Into Cobalamin Synthesis in Haloarchaea. Ana Durán-Viseras, et al. Front Microbiol. 2019;10:1928. PMC6719526, FIGURE 4

Metabolic reconstruction of the isolated strains Halonotius terrestris sp. nov. F15BT, Halonotius roseus sp. nov. F9-27T and Halonotius aquaticus F13-13T. The turquoise panel depicts the simplified metabolic pathway of vitamin B12 biosynthesis; the gene names highlighted in boldface were present in the genomes, while the ones in gray are inferred to be absent in archaea. Horizontal arrows indicate homology between aerobic and anaerobic pathway enzymes. The discontinuous lines correspond to complete pathways not represented in the figure. The dark green box highlights glycolysis (Embden–Meyerhof–Parnas), while the light green one shows the Entner–Doudoroff pathway modified for haloarchaea. The orange depicts the tricarboxylic acid cycle (TCA); pink color corresponds to isoprenoid biosynthesis: C5 isoprenoid (dark) and C10–C20 isoprenoid (light). The light violet box corresponds to dTDP-L-rhamnose biosynthesis; the yellow color shows the assimilatory nitrate reduction pathway; dark purple is used for the L-glutamate degradation by glutamate dehydrogenase (GdhA). Alpha-amylase enzyme for glucose degradation is also represented by its KO identifier. Transparency was used to show the inferred components of the complex III of electron transport chain. Red boxes are used for genes not present in the studied genomes. BCAA, branched-chain amino acid; HMP, hydroxymethylpyrimidine; TCA, tricarboxylic acid cycle.

Candidate Homo sapiens genes, from OCR of the figure and alias matching: COBL, COP1, BID
